Malonyl-CoA biosynthesis in Halothermothrix orenii (strain H 168 / OCM 544 / DSM 9562)

Class: Lipid metabolism

Sub-pathway: malonyl-CoA from acetyl-CoA
Step 1 of 1: Acetyl-coenzyme A carboxylase carboxyl transferase subunit beta, gene accD (Hore_03190), UniProt B8D1K3, EC 2.1.3.15
  N(6)-carboxybiotinyl-L-lysyl-[protein] + acetyl-CoA = N(6)-biotinyl-L-lysyl-[protein] + malonyl-CoA [RHEA:54728]
  Cofactors: Zn(2+)
  Location: Cytoplasm
  Function: Component of the acetyl coenzyme A carboxylase (ACC) complex. Biotin carboxylase (BC) catalyzes the carboxylation of biotin on its carrier protein (BCCP) and then the CO(2) group is transferred by the transcarboxylase to acetyl-CoA to form malonyl-CoA.
  Evidence for the pathway: by sequence model
